alpha-D-Kdo-(2->6)-PEtN-lipid A (H. pylori) (cpd46742) in ModelSEED biochemistry

formula C122H228N3O32P2, charge -3, mass 2311.092; SMILES CCCCCCCCCCCCCCCCCC(=O)O[C@H](CCCCCCCCCCCCC)CC(=O)N[C@H]1[C@H](OC[C@H]2O[C@H](OP(=O)([O-])OCC[NH3+])[C@H](NC(=O)C[C@H](O)CCCCCCCCCCCCCCC)[C@@H](OC(=O)C[C@H](O)CCCCCCCCCCCCC)[C@@H]2O)O[C@H](CO[C@]2(C(=O)[O-])C[C@@H](O)[C@@H](O)[C@@H]([C@H](O)CO)O2)[C@@H](OP(=O)([O-])[O-])[C@@H]1OC(=O)C[C@@H](CCCCCCCCCCCCCCC)OC(=O)CCCCCCCCCCCCC; InChIKey JFEBDMYNROMPQY-SLCGTEGASA-K

MetaCyc CPD2DNV-11

Formed in:
- H2O + alpha-D-Kdo-(2->4)-alpha-D-Kdo-(2->6)-1-PEtN-lipid A (H. pylori) <=> KDO + alpha-D-Kdo-(2->6)-PEtN-lipid A (H. pylori) (rxn60302)
Consumed in:
- H2O + alpha-D-Kdo-(2->6)-PEtN-lipid A (H. pylori) => Phosphate + alpha-D-Kdo-(2->6)-4'-dephospho-1-PEtN-lipid A (H. pylori) (rxn57402)